PGLYRP1
Organism: Homo sapiens
Protein name: Peptidoglycan recognition protein 1

Receptors in cell-cell communication lists:
TREM1 (Triggering receptor expressed on myeloid cells 1): listed by ConnectomeDB2025, LIANA consensus, NicheNet v1, NicheNet v2, connectomeDB2020; secreted ligand; predicted; PMID 25595774
CCR5 (C-C chemokine receptor type 5): listed by ConnectomeDB2025; PMID 30713770
CXCR3 (C-X-C chemokine receptor type 3): listed by ConnectomeDB2025; PMID 30713770
TNFRSF1A (Tumor necrosis factor receptor superfamily member 1A): listed by ConnectomeDB2025; inferred from the human pair; PMID 34163464